# PreQ1 regulon

Organism: Macrococcus caseolyticus JCSC5402
Source: RegPrecise 3
Regulator type: RNA regulatory element
Size: 3 genes in 1 operons
Method: comparative genomics reconstruction; positions are relative to the first gene's start codon

Regulated operons:
- queC-queD-queE. Element: AATATAAGAGGTTCC... at -87 (score 38.7). Genes: queC (MCCL_0465): Queuosine Biosynthesis QueC ATPase; queD (MCCL_0464): Queuosine biosynthesis QueD, PTPS-I; queE (MCCL_0463): 7-cyano-7-deazaguanosine (preQ0) biosynthesis protein QueE.

Biological process: Queuosine biosynthesis
Effector: Pre-queuosine1
Regulator family: RF00522
Regulog: PreQ1 - Staphylococcaceae
